Candidate Homo sapiens genes, from OCR of the figure and alias matching: CDK1, CDK2, WEE1, CDK7, MYT1, CDK4

Caption: Distinct activation pathways for different CDKs. In this model of the mammalian cell cycle, only a single CAK, Cdk7, is required, because of its ability to support distinct activation pathways for effector CDKs needed at different times. Prior to passage of the R point in G1, cell-cycle progression is reversible and dependent on continuous mitogenic signaling. Both Cdk4/cyclin D and Cdk2/cyclin E are required for R-point passage, and both might follow predominant activation pathways that are “reversible” by a cellular phosphatase (PPase). Cdk7 can overcome this opposition to activate Cdk2 by virtue of a faster rate of T-loop phosphorylation on monomeric substrates; I hypothesize a similar rate enhancement to allow activation of Cdk4/cyclin D complexes (see text; Cdk6 is omitted for clarity). Cdk2 also functions downstream of the R point, when progression through the cell cycle becomes mitogen-independent and irreversible; it has priority over Cdk1 in binding cyclin A because of its phosphorylation-first activation pathway. In the case of Cdk1, cyclin-binding and T-loop phosphorylation are mutually dependent and must occur in concert, coupled with inhibitory phosphorylations by kinases such as Wee1 and Myt1. This makes Cdk1 activation at the G2/M boundary dependent on removal of inhibitory Tyr phosphorylation by Cdc25, which is held in check by Chk1.
Paper: The CDK Network. Robert P. Fisher. Genes Cancer. 2012 Nov;3(11-12):731-738. PMC3636752, Figure 1
Pathway figure: Distinct activation pathways for different CDKs
